Complex: Cubam cobalamin uptake receptor complex
Organism: Mus musculus
Complex Portal accession: CPX-5847
Also called: Vitamin B12 uptake receptor complex; Cobalamin (vitamin B12)-intrinsic factor receptor
Assembly: Heterotetramer

Endocytic receptor essential for intestinal vitamin B12 (B12/cobalamin, CHEBI:30411) uptake and for protein reabsorption from the kidney filtrate. B12, bound to the carrier protein Cblif (P52787), docks to the receptor and is then internalized via receptor-mediated endocytosis.

Properties: The head of the cubilin trimer is formed by a three-turn intertwined beta-helix, which irreversibly interlocks the three Cbn chains. Each trimer is anchored to the apical membrane via docking to a corresponding beta-helix domain of the type-1 transmembrane protein Amn. Ca2+-binding is important for the structural integrity of the Cbn trimer by stabilising individual domains (CUB and EGF-like) and/or by mediating interactions between Cbn chains.

Gene Ontology: cobalamin transport (GO:0015889); apical plasma membrane (GO:0016324); endocytic vesicle (GO:0030139); membrane (GO:0016020); cobalamin binding (GO:0031419); receptor complex (GO:0043235)

Components:
1. calcium(2+) (CHEBI:29108), 12 copies
2. Amn (Protein amnionless, UniProt Q99JB7), 1 copy
3. Cubn (Cubilin, UniProt Q9JLB4), 3 copies

Evidence: biological system reconstruction evidence based on orthology evidence used in manual assertion (ECO:0005544)
References: PMID 30523278, PMID 14576052